ARGFX (Homo sapiens): relations recorded in Comparative Toxicogenomics Database

ARGFX is affected by benzo[a]pyrene [PMID 27901495]; cadmium atom [PMID 24376830]; niclosamide [PMID 36318118].